tributyl phosphate
Rattus norvegicus, Comparative Toxicogenomics Database, MeSH C009524

Tributyl phosphate results in increased expression of mRNA:
- Cat, Cyp1a1, Gpx1, Gsr, Gsta2 (PMID 30974155)

Tributyl phosphate results in decreased activity of protein:
- Ache (PMID 32662595)

Tributyl phosphate results in increased activity of protein:
- Casp3 (PMID 32662595)

Tributyl phosphate results in increased expression of protein:
- Cyp1a1 (PMID 30974155)

Effects on cell and tissue processes:
- tributyl phosphate inhibits the reaction [Triiodothyronine results in increased cell population proliferation], in Pituitary Gland, Cell Line, Tumor (PMID 26701863)
- tributyl phosphate results in decreased cellular metabolic process, in PC12 Cells (PMID 32662595)
- [tributyl phosphate results in increased positive regulation of transferase activity] which results in increased glutathione transferase activity, in Hepatocytes, Cell Line, Tumor (PMID 30974155)
- tributyl phosphate results in increased lactate dehydrogenase activity, in PC12 Cells (PMID 32662595)
- tributyl phosphate results in increased necrotic cell death, in PC12 Cells (PMID 32662595)
- tributyl phosphate results in increased negative regulation of cell population proliferation, in Hepatocytes, Cell Line, Tumor (PMID 30974155)
- tributyl phosphate results in decreased neuron cellular homeostasis, in Neurons (PMID 37120036)
- tributyl phosphate results in increased positive regulation of transferase activity, in Hepatocytes, Cell Line, Tumor (PMID 30974155)
